long-chain polyamine biosynthesis (MetaCyc pathway; reactions matched in BKMS-react)

- N1-aminopropylagmatine synthase (EC 2.5.1.104); norspermine synthase (EC 2.5.1.126); caldopentamine synthase (EC 2.5.1.127); sym-norspermidine synthase (EC 2.5.1.23): S-adenosyl 3-(methylsulfanyl)propylamine + propane-1,3-diamine = S-methyl-5'-thioadenosine + bis(3-aminopropyl)amine
   note: natural substrates
   ids: KEGG R03271; MetaCyc SYM-NORSPERMIDINE-SYNTHASE-RXN; SABIO-RK 3092; BRENDA BR47539
- N1-aminopropylagmatine synthase (EC 2.5.1.104); norspermine synthase (EC 2.5.1.126); caldopentamine synthase (EC 2.5.1.127): S-adenosyl 3-(methylsulfanyl)propylamine + norspermidine = S-methyl-5'-thioadenosine + norspermine
   note: natural substrates
   ids: MetaCyc RXN-15698; SABIO-RK 14205; BRENDA BR51119
- norspermine synthase (EC 2.5.1.126); caldopentamine synthase (EC 2.5.1.127): S-adenosyl 3-(methylsulfanyl)propylamine + norspermine = S-methyl-5'-thioadenosine + caldopentamine
   note: natural substrates
   ids: MetaCyc RXN-15699; BRENDA BR51120
Gene names in square brackets are Swiss-Prot proteins with that EC number.